*Ether Lipid Metabolism in an unnamed organism
Subsystem of  (BioModels MODEL2408040003), a genome-scale metabolic model of an unnamed organism. It holds 1 reaction and 2 genes.

1. alkyl glycerol phosphate hydrolase, EC 3.1.3.4
   H2O + 0.01 1 alkyl 2 acylglycerol 3 phosphate -> Phosphate + 0.01 1 alkyl 2 acylglycerol  (cytosol)
   Genes: LdBPK_180440 or LdBPK_191380